Organism: Arabidopsis thaliana
Source: PlantGSEA

Genes (22):
- AAO3 (abscisic aldehyde oxidase 3)
- ABA1 (zeaxanthin epoxidase (ZEP) (ABA1))
- ABA2 (NAD(P)-binding Rossmann-fold superfamily protein)
- BETA-OHASE 1 (beta-hydroxylase 1)
- BETA-OHASE 2 (beta-carotene hydroxylase 2)
- CRTISO (carotenoid isomerase)
- CYP707A1 (cytochrome P450, family 707, subfamily A, polypeptide 1)
- CYP707A2 (cytochrome P450, family 707, subfamily A, polypeptide 2)
- CYP707A3 (cytochrome P450, family 707, subfamily A, polypeptide 3)
- CYP707A4 (cytochrome P450, family 707, subfamily A, polypeptide 4)
- LUT1 (Cytochrome P450 superfamily protein)
- LUT2 (Lycopene beta/epsilon cyclase protein)
- LYC (lycopene cyclase)
- NCED2 (nine-cis-epoxycarotenoid dioxygenase 2)
- NCED3 (nine-cis-epoxycarotenoid dioxygenase 3)
- NCED5 (nine-cis-epoxycarotenoid dioxygenase 5)
- NCED6 (nine-cis-epoxycarotenoid dioxygenase 6)
- NCED9 (nine-cis-epoxycarotenoid dioxygenase 9)
- NPQ1 (non-photochemical quenching 1)
- PDS3 (phytoene desaturase 3)
- PSY (PHYTOENE SYNTHASE)
- ZDS (zeta-carotene desaturase)

Set: KEGG_CAROTENOID_BIOSYNTHESIS
Carotenoid biosynthesis
Collection: other
